Type: synthetic organic

Targets:
CoV 3C-like (main) protease (inhibitor, inhibition; pIC50 7.8; sars-cov-2; PMID 34271072)
CoV 3C-like (main) protease (inhibitor, inhibition; pIC50 7.3; sars-cov-2; PMID 32321856)

Ligand: bofutrelvir